ARID4A
Organism: Homo sapiens

Complexes listed under this subunit:
1. ARID4A x2 [PDB; PDB:7v8n]
2. RBL1 x2, ARID4A x2 [PDB; PDB:7smc]